Pathway figure: AlphaB-crystallin and breast cancer: role and possible therapeutic strategies
Paper: AlphaB-crystallin and breast cancer: role and possible therapeutic strategies. Daniela Caporossi, et al. Cell Stress Chaperones. 2021 Jan;26(1):19-28. PMC7736448, F2

Caption: Cartoon summarizing the role of HSPB5 in breast cancer pathology. The overexpression of HSPB5 appears to involve the proto-oncogene Ets1, a member of the ETS transcription factors that bind to DNA at palindromic ETS-binding site (EBS) (position −441/−431) in the human αB-crystallin (HSPB5) promoter. The up-regulation of HSPB5 regulates negatively the apoptotic process through a direct interaction with Bcl-2 family members such as CASPASE-3, Bax, and Bcl-Xs, as well as the constitutive activation of Akt and raf/MEK/ERK pathway. Simultaneously, HSPB5 overexpression enhances tumour angiogenesis by protecting VEGF from intracellular degradation. Finally, the nuclear stabilization of the mutant p53 and the activation of raf/MEK/ERK pathway induce cell migration and invasion through EGF and anchorage-independent growth. The numbers indicate the location of transcription binding sites relative to the transcription start site. TATA indicates the TATA box. HSE and SOX are cis-regulation elements. VEGF, vascular endothelial growth factor; EGF, epithelial growth factor (black line: activation; red line: inhibition)
